actyl-coenzyme A synthesis in Arabidopsis thaliana
Subsystem of OptFlux repository model Arabidopsis_core_model, a genome-scale metabolic model of Arabidopsis thaliana. It holds 2 reactions and 7 genes.

1. ATP-Cit lyase, EC 2.3.3.8
   Adenosine triphosphate + Citrate + Coenzyme A → Adenosine diphosphate + Orthophosphate + Oxaloacetate + Acetyl-Coenzyme A  (cytosol)
   Genes: 4*(ACLA-1 or ACLA-2 or ACLA-3) and 4*(ACLB-1 ORAT5G49460)

2. A-CoA synthetase, EC 6.2.1.1
   Adenosine triphosphate + Coenzyme A + Acetate → H+, proton + Diphosphate, Pyrophosphate + Adenosine 5-phosphate + Acetyl-Coenzyme A  (chloroplast)
   Genes: ACS